Probable fimbrial chaperone EcpB (ecpB, b0292, UniProt P77188)

Organism: Escherichia coli K-12 MG1655
Specific function: Part of the ecpRABCDE operon, which encodes the E.coli common pilus (ECP). ECP is found in both commensal and pathogenic strains and plays a dual role in early-stage biofilm development and host cell recognition (By similarity).